Pathway figure: Outline of the coronavirus replicative cycle and replicase polyprotein organization, based on SARS-CoV
Paper: Host Factors in Coronavirus Replication. Adriaan H. de Wilde, et al. Roles of Host Gene and Non-coding RNA Expression in Virus Infection. 2018;419:1-42. PMC7119980, F1

Caption: Outline of the coronavirus replicative cycle and replicase polyprotein organization, based on SARS-CoV. a Schematic overview of the coronavirus replicative cycle. Following entry by receptor-mediated endocytosis and release of the genome into the cytosol, genome translation yields the pp1a and pp1ab replicase polyproteins. Following polyprotein cleavage by multiple internal proteases, the viral nsps assemble into an RTC that engages in minus-strand RNA synthesis. Both full-length and subgenome (sg)-length minus strands are produced, with the latter templating the synthesis of the sg mRNAs required to express the structural and accessory protein genes residing in the 3′-proximal quarter of the genome. Ultimately, novel genomes are packaged into nucleocapsids that become enveloped by budding from smooth intracellular membranes, after which the new virions leave the cell by following the exocytic pathway. See text for more details. b The 14 open reading frames in the genome are indicated, i.e., the replicase ORFs 1a and 1b, the four common CoV structural protein genes (S, E, M, and N) and the ORFs encoding so-called ‘accessory proteins.’ The bottom panel explains the organization and proteolytic processing of the pp1a and pp1ab replicase polyproteins, the latter being produced by −1 ribosomal frameshifting. The nsp3 (PLpro) and nsp5 (3CLpro) proteases and their cleavage sites are indicated in matching colors. The resulting 16 cleavage products [nonstructural proteins (nsps)] are indicated, as are the conserved replicase domains. Domain abbreviations and corresponding nsp numbers: PLpro, papain-like proteinase (nsp3); 3CLpro, 3C-like protease (nsp5); TM, transmembrane domain (nsp3, nsp4, and nsp6); NiRAN, nidovirus RdRp-associated nucleotidyl transferase (nsp12); RdRp, RNA-dependent RNA polymerase (nsp12); ZBD, zinc-binding domain (nsp13); HEL1, superfamily 1 helicase (nsp13); ExoN, exoribonuclease (nsp14); N7-MT, N7-methyl transferase (nsp14); endoU, uridylate-specific endoribonuclease (nsp15); 2′-O-MT, 2′-O-methyl transferase (nsp16). Adopted with permission from (Snijder et al. )
